Decrease, circulating testosterone levels leads to Hypospadias, increased
Key event relationship 3350, AOP-Wiki
Upstream event: Decrease, circulating testosterone levels
Downstream event: Hypospadias, increased

Taxa (evidence): human (moderate), rat (low)
Life stages: Foetal (high)
Sex: Male (high)

Part of:
- Decreased testosterone synthesis leading to hypospadias in male (mammalian) offspring (AOP 570)

Description:
This non-adjacent KER describes a decrease in circulating testosterone (often measured in serum or plasma) during the fetal male masculinization programming window leading to hypospadias in male offspring.
In male mammals, testosterone along with its more potent derivative dihydrotestosterone (DHT) drives male reproductive differentiation. Produced by the fetal testes, testosterone is transported through blood to the peripheral reproductive tissues to bind the androgen receptor (AR) or be converted to DHT (Murashima et al., 2015). Activation of AR in the genital tubercle directs its differentiation to a penis, and failure of this differentiation can lead to malformations, including hypospadias where the urethra terminates on the underside of the penis. The androgen programming of the genital tubercle is largely (but not fully) constrained to the masculinization programming window (gestational days (GD) 16-20 in rats, presumably gestational weeks (GW) 8-14 in humans), when circulating testosterone levels are high (Sharpe, 2020; Welsh et al., 2014).
A decrease in circulating testosterone levels in the masculinization programming window can thus disrupt penis differentiation and cause hypospadias.

Evidence collection:
A systematic approach (fig. 1, 2tlnravl4v_KER_3350_Figure_1.png (1288×281)) was used to collect evidence based on the methodology described in (Holmer et al., 2024). The evidence collection for this KER was done concurrently with the evidence collection for KER 3488 ‘decrease, intratesticular testosterone leads to hypospadias, for which the same search string was used.
Search strategy
Search strings were synthesized for PubMed and Web of Science Core Collection based on the review question ‘Does decreased testosterone during fetal development lead to hypospadias in male mammals?’
Search string in PubMed: ("testosterone*") AND ("genital malformation*" OR "hypospadias"[MeSH terms] OR “hypospadia*”)
Search string in Web of Science Core Collection: ("testosterone*”) AND ("hypospadia*" OR "genital malformation*")
Title & abstract screening:
Retrieved articles were screened in the online tool RAYYAN https://www.rayyan.ai/ After removal of duplicates, the titles and abstracts of the remaining 793 articles were screened according to pre-defined inclusion and exclusion criteria:
Inclusion criteria:
- In vivo studies in male mammals where fetal testosterone is reduced and hypospadias is evaluated*
- Mechanistic reviews on hypospadias
- Epidemiologic and human case studies with measurement of testosterone levels and hypospadias as an outcome. Chromosomal abnormalities were excluded from human case studies.
- In vitro, ex vivo, and in vivo mechanistic studies on hypospadias or testosterone production
- Non-clinical reviews on hypospadias
Exclusion criteria:
- Papers not in English
- Abstracts and other non-full text publications
*In cases where this criterion could not be determined by reading the abstract, the studies were included for full text review.
Full text review, data extraction and reliability evaluation of animal studies:
For the in vivo studies, full text papers were reviewed using the same exclusion criteria as in the title & abstract screening, and data were extracted from the included papers into an Excel template. In parallel, methodological reliability was assessed using the online tool Science in Risk Assessment and Policy (SciRAP; http://www.scirap.org, see Appendix 1, 3357003l2q_KER_3350__appendix_1.pdf. Based on the SciRAP evaluations, animal studies were assigned a reliability category using the principles outlined in Table 1. Studies were divided into different datasets, if multiple different chemicals, different exposure windows, or different time points of measurement of hypospadias were included.
Moreover, as this KER was developed in parallel with several other KERs for other androgen-sensitive male reproductive endpoints (nipple retention and anogenital distance), three additional studies reporting on hypospadias, but not retrieved by the literature search for this KER, were also data-extracted and evaluated for reliability.
The collected data were filtered to only include data sets measuring circulating testosterone, either in plasma or serum. Mixture studies were excluded to avoid different chemicals having different modes-of-action.
Overall assessment of empirical evidence was performed following the guidelines in the AOP handbook.
Table 1 Principles for translation SciRAP evaluations into reliability categories.
Reliability Category | Principles for Categorization
1.Reliable without restriction | SciRAP methodological quality Score > 80 and all key criteriaa are “Fulfilled” and there are no deficiencies in the non-key criteria that might affect study reliability.
2. Reliable with restriction | SciRAP methodological quality Score > 65 and one or several of the key criteria are “Partially Fulfilled” or there are minor deficiencies in the non-key criteria that might affect study reliability.
3. Not reliable | SciRAP methodological quality Score < 65 or one or several of the key criteria are “Not Fulfilled” or there are major deficiencies in the non-key criteria that affect study reliability.
4. Not assignable | Two or more of the key criteria are “Not Determined”
aKey criteria were criteria judged as specifically critical for reliability of the data for this KER and were determined a priori. The key criteria for this data collection are outlined in Appendix 1, 3357003l2q_KER_3350__appendix_1.pdf..
Human studies
Studies in humans were regarded as supporting evidence, and study quality was not systematically evaluated. All studies were assessed for any major errors in study design or interpretation. For this KER, supporting evidence are case studies of humans with hypospadias and a reduction in circulating testosterone levels.

Biological plausibility:
The biological plausibility for this KER is judged to be high given the canonical biological knowledge on normal reproductive development.
Sexual differentiation in males, the external genitalia, is initiated and programmed in fetal life. Once the testes have formed, they synthesize testosterone through the steroidogenesis pathway and secrete it into circulation. Testosterone is transported in the blood either as free testosterone or bound to albumin or sex-hormone binding globulin. Testosterone is produced from around GD15 in fetal rats and GW8 in humans, which is also the onset of when testosterone levels can be measured in circulation. In peripheral tissues, testosterone can be converted to the more potent androgen DHT by the enzyme 5α-reductase. Both DHT and testosterone bind and activate the AR to program fetal tissues to differentiate along the male pathway (Murashima et al., 2015; Trost & Mulhall, 2016; Welsh et al., 2014).
The genital tubercle is the bipotential structure that upon hormonal cues differentiates to either penis or clitoris. Both human and rodent genital tubercles express AR (C. M. Amato & Yao, 2021; Baskin et al., 2020). Upon activation of AR, the genital tubercle differentiates to a penis by elongation and formation of a central urethra which terminates at the tip of the penis (C. Amato et al., 2022). The programming of the genital tubercle happens in the masculinization programming window (GD16-20 in rats, GW8-14 in humans) (Welsh et al., 2014), although elongation and growth of the penis is also programmed later, at least in rats (Welsh et al., 2008). Hypospadias is one of the most common genital malformations caused by disruptions to penis development (Baskin & Ebbers, 2006; Yu et al., 2019).
Given the dependency of testosterone for penis differentiation, either through direct AR activation or conversion to DHT, it is plausible that a decrease in circulating levels of testosterone will cause hypospadias.

Empirical evidence:
The empirical evidence from studies in animals for this KER is judged as low overall.
From the data collection, two toxicity studies were extracted which reported a decrease in circulating testosterone levels in fetal male rats and measured hypospadias in male offspring. However, both studies were classified as not reliable (category 3). Due to the lack of any reliable studies for this KER, the evidence from the two unreliable data sets is included, although they are considered weak evidence for the KER.
In this first study (Li et al., 2017), rats were exposed to 0 or 750 mg/kg bw/day dibutylphthalate (DBP) from GD13-18. At GD19, serum testosterone and hypospadias were evaluated. At this stage, 43.6% of males exposed to DBP had hypospadias upon examination. In the hypospadias group, serum testosterone levels were 3.93 nmol/mL compared to 15.74 nmol/mL in control male rats. In exposed rats without hypospadias, serum testosterone levels were 5.89 nmol/mL. This study was categorized as unreliable, mainly due to the evaluation of hypospadias being on GD19, a timepoint at which the penis is not finished differentiating. This poses an uncertainty, in particular regarding the frequency of hypospadias reported in the exposure group.
The second study (Vo et al., 2009) was considered unreliable due to a too low reliability score (64.7) with some key information not reported. In this study, no major deficiencies were noted. Rats were exposed to 0, 10, 100, or 500 mg/kg bw/day diethylhexylphthalate (DEHP) from GD11-21. At GD21, plasma testosterone levels were reduced in males in the highest exposure group (0.53 ±0.16 ng/mL) compared to control males (1.56 ±0.84 ng/mL), but not in the other dose groups. Hypospadias was evaluated in male offspring at postnatalday 63, and hypospadias was registered in 23/100 male pups exposed in utero to 500 mg/kg bw/day. There was no hypospadias in the other groups.
Supporting human case studies
Supporting this KER are case studies of humans with hypospadias and a reduction in circulating testosterone levels.
Studies extracted from the literature search are summarized in Table 2.
Table 2: Human case studies of hypospadias with reductions in circulating testosterone levels (measured postnatally).
Case | Effect on upstream event (circulating testosterone) | Effect on downstream event hypospadias | Reference
Subject with mutation in HSD17B3 | Six weeks: 2.5 nmol/L (reference range 0-6.5 nmol/L) 10 years: 3.6 nmol/L (reference range: 9.0-31.0 nmol/L) | Ambiguous genitalia / hypospadias | (Al-Sinani et al., 2015)
7 subjects (0-2 years) with perineal or penoscrotal hypospadias | Testosterone levels < 2 ng/mL after hCG stimulation. In 2 subjects, testosterone response returned to normal | Perineal or penoscrotal hypospadias | (Allen & Griffin, 1984)
18-year old subject | Basal testosterone levels 0.8 ng/mL (normal range 2.8-18.5 ng/mL). hCG stimulated testosterone levels: 0.9 ng/mL | Perineal hypospadias | (Ammini et al., 1997)
2 subjects (15 and 12 years old) with INHA mutations | Testosterone levels: 0.68 and 1.48 ng/mL (normal range 2.4-9.5 ng/mL) | Hypospadias | (Arslan Ates et al., 2022)
8 subjects | hCG-stimulated testosterone levels in childhood < 3 ng/mL | Proximal hypospadias | (Blanc et al., 2011)
Subject with unilateral vanishing testes syndrome | Insufficient testosterone syndrome after hCG stimulation | Severe hypospadias | (Boehmer et al., 2001)
Newborn subject | Testosterone levels: 18 ng/dL (normal range 60-570 ng/dL) | Perineal hypospadias | (Dean et al., 1984)
13 subjects (1/2-10 years) | Low basal testosterone (0-0.34 ng/mL) and poor or absent response to hCG stimulation | Penoscrotal, scrotal or perineal hypospadias | (Iyengar et al., 1986)
5 year old subject | Testosterone response to hCG stimulation: 12-17 ng/dL (normal values 667 ng/dL) | Perineal hypospadias | (Kaufman et al., 1983)
Three subjects (0-4 years) with NR5A1 mutations | Low testosterone levels (basal 0.05-0.4 ng/mL; hCG-stimulated 0.58-0.9 ng/mL) | Penoscrotal hypospadias | (Köhler et al., 2009)
Subject with mutation in the gene encoding LH receptor | No response to hCG stimulation (0.05 ng/mL) | Severe hypospadias | (Misrahi et al., 1997)
2 subjects evaluated at puberty | Decreased testosterone | One mild and one severe hypospadias | (Moriya et al., 2010)
10-year old subject with HSD17B3 mutation | Baseline testosterone: 59.2 ng/dL, hCG stimulated testosterone: 139.9 ng/dL (no reference values given) | Hypospadias | (Neocleous et al., 2012)
24-year old subject | Testosterone levels 0.3-0.4 µg/100 mL (no reference values given) | Severe hypospadias | (New, 1970)
6-year old subject | Low testosterone response to hCG stimulation | Perineal hypospadias | (Pang et al., 1983)
Infant subject with CYP11A1 mutation | Low testosterone response to hCG stimulation (0.7 nmol/L), but normal serum testosterone | Penoscrotal hypospadias | (Parajes et al., 2012)
Infant subject with LHGCR mutation | At birth: 0.24 ng/mL 10 weeks: 0.06 ng/mL 2 years: 0.02 ng/mL (normal range 0.03-0.52 ng/mL). No response in testosterone levels after hCG stimulation | Perineal hypospadias | (Richard et al., 2011)
Subject with WT1 mutation | Low testosterone levels: 1.02 ng/mL (no reference values given) | Glandular hypospadias | (Schumacher et al., 2008)
Subject with NR5A1 mutation | 12 hours old: 0.9 nmol/L (low) 2 days old: <0.1 nmol/L (normal) In later years, slight increase at 9 years, then normal or decreased levels during teen years | Perineal hypospadias | (Teoli et al., 2023)
Newborn with GPC3 mutation (Simpson-Golabi-Behmel syndrome) | 1 day old: 42 ng/dL (reference range 75-400 ng/dL) 20 days old: 55 ng/dL (reference range: 60-400 ng/dL) 26 days old after hCG stimulation: 130 ng/dL (reference range: 60-400 ng/dL) | Midshaft hypospadias | (Villarreal et al., 2013)
Subject with MAMLD1 mutation | 2 months: 49 ng/dL (reference level: 196 ng/dL) | Hypospadias | (Yeste et al., 2022)
Dose concordance
Dose concordance cannot be informed from the two in vivo studies, although the study (Vo et al., 2009) does not argue against dose concordance as the upstream and downstream events were measured at the same dose of DEHP.
Temporal concordance
Iin (Vo et al., 2009) plasma testosterone levels were decreased at GD21, while hypospadias was diagnosed in adult rats, long after exposure was ceased. In (Li et al., 2017), hypospadias and testosterone levels were assessed/measured at the same time point (GD19), however this is known not to be an optimal time point for hypospadias diagnosis in rats as the penis is not finished developing.
Incidence concordance
The study with DBP supports incidence concordance, because the non-hypospadiac rats exposed to DBP also had lower serum testosterone levels compared to control rats at GD19 (Li et al., 2017). This is however only weak evidence, as hypospadias was not evaluated at an optimal time point.

Uncertainties and inconsistencies:
The uncertainties of the two in vivo studies have been discussed. Both were classified as unreliable in the evaluation of methodological reliability. Of the two studies, the study by (Li et al., 2017) is considered most uncertain due to the timepoint of hypospadias assessment. A study with in utero exposure to an 5α-reductase inhibitor disrupted genital tubercle development at GD19, but hypospadias was not observed at postnatal day 90, indicating that assessment prior to birth may not be true indications of postnatal outcomes (Iguchi et al., 1991). The deficiencies in (Vo et al., 2009) are less severe but overall poses an uncertainty to the study due to missing key information about study design.
The uncertainties in the human evidence mainly pertains to the fact that testosterone levels were not measured during fetal life but in newborn or juvenile males. Given that most cases involve genetic mutations, which occur early in embryonic life, it is highly likely that the effects of mutations on testosterone levels manifest early in fetal life. Another uncertainty with the human cases which include mutations is that it cannot be excluded that the hypospadias phenotype is caused by the low testosterone levels and not directly by genetic mutation.
Another uncertainty for this KER from the literature is the observation that humans with 5α-reductase deficiency have hypospadias due to low DHT levels despite normal or higher testosterone levels (Mendonca et al., 1996). This indicates that the effects of low testosterone may be more through reduced conversion to DHT than due to a direct loss of testosterone action on AR. To this, there is also the existence of a “backdoor pathway” to DHT in humans. This pathway in peripheral tissues (i.e. not testes) can circumvent testosterone as a precursor for DHT by synthesis of DHT is from reduction of androsterone by 17β-HSD (Miller & Auchus, 2019). This would create the possibility that testosterone is not required for DHT production and ultimately AR activation.

Known modulating factors:
There are no known modulating factors for this KER.

Quantitative understanding:
The quantitative understanding of this KER is low.

Time scale:
The time-scale for this KER depends on species but is likely weeks. Testosterone is secreted from around GW8 in humans (GD16 in rats), marking the beginning of the masculinization programming window and programming of the genital tubercle. Hypospadias is diagnosed at birth in humans (Yu et al., 2019) and can also be observed at birth in rodents, but as development of the penis continues after birth in rodents, hypospadias may be more optimally evaluated later in juvenile or adult male rats (Schlomer et al., 2013; Sinclair et al., 2017).

Feedback loops:
Local disruption of AR activation in the genital tubercle irreversibly disrupts development, so there are no known feedback/feedforward loops for this KER.

Taxonomic applicability:
Taxonomic applicability
Sexual differentiation of the penis is an androgen-driven process in mammals, and it is therefore biologically plausible that this KER is applicable to all mammals (Murashima et al., 2015). The empirical evidence in this KER provides support that hypospadias in humans is associated with reduced circulating testosterone levels in early life. The two in vivo studies included in the empirical evidence support the applicability to rats.
Sex applicability
The empirical evidence in this KER supports that reduced circulating testosterone is linked to hypospadias in males. Females do have circulating testosterone, but in much lower concentrations than males (Vesper et al., 2015). Moreover, the term hypospadias is mainly used for malformation of the male external genitalia.
Life stage applicability
The genital tubercle is programmed by the surge in androgen hormones during the masculinization programming window is (GD16-20 in rats and GW8-14 in humans ) (Sharpe, 2020; Welsh et al., 2014). In humans, the penis is fully formed at birth (Yu et al., 2019), while penis development continues postnatally around 20-25 days in rats and mice (Schlomer et al., 2013; Sinclair et al., 2017).

References:
Allen, T., & Griffin, J. (1984). Endocrine studies in patients with advanced hypospadias. The Journal of Urology, 131(2), 310–314. https://doi.org/10.1016/s0022-5347(17)50360-2
Al-Sinani, A., Mula-Abed, W., Al-Kindi, M., Al-Kusaibi, G., Al-Azkawi, H., & Nahavandi, N. (2015). A Novel Mutation Causing 17-β-Hydroxysteroid Dehydrogenase Type 3 Deficiency in an Omani Child: First Case Report and Review of Literature. Oman Medical Journal, 30(2), 129–134. https://doi.org/10.5001/omj.2015.27
Amato, C., Fricke, A., Marella, S., Mogus, J., Bereman, M., & McCoy, K. (2022). An experimental evaluation of the efficacy of perinatal sulforaphane supplementation to decrease the incidence and severity of vinclozolin-induced hypospadias in the mouse model. Toxicology and Applied Pharmacology, 451, 116177. https://doi.org/10.1016/j.taap.2022.116177
Amato, C. M., & Yao, H. H.-C. (2021). Developmental and sexual dimorphic atlas of the prenatal mouse external genitalia at the single-cell level. Proceedings of the National Academy of Sciences of the United States of America, 118(25). https://doi.org/10.1073/pnas.2103856118
Ammini, A., Sharma, D., Gupta, R., Mohapatra, I., Kucheria, K., Kriplani, A., Takkar, D., Mitra, D., & Vijayaraghavan, M. (1997). Familial male pseudohermaphroditism. Indian Journal of Pediatrics, 64(3), 419–423. https://doi.org/10.1007/BF02845218
Arslan Ates, E., Eltan, M., Sahin, B., Gurpinar Tosun, G., Seven Menevse, T., Geckinli, B., Greenfield, A., Turan, S., Bereket, A., & Guran, T. (2022). Homozygosity for a novel INHA mutation in two male siblings with hypospadias, primary hypogonadism, and high-normal testicular volume. European Journal of Endocrinology, 186(5), K25–K31. https://doi.org/10.1530/EJE-21-1230
Baskin, L., Cao, M., Sinclair, A., Li, Y., Overland, M., Isaacson, D., & Cunha, G. R. (2020). Androgen and estrogen receptor expression in the developing human penis and clitoris. Differentiation; Research in Biological Diversity, 111, 41–59. https://doi.org/10.1016/j.diff.2019.08.005
Baskin, L., & Ebbers, M. (2006). Hypospadias: Anatomy, etiology, and technique. Journal of Pediatric Surgery, 41(3), 463–472. https://doi.org/10.1016/j.jpedsurg.2005.11.059
Blanc, T., Ayedi, A., El-Ghoneimi, A., Abdoul, H., Aigrain, Y., Paris, F., Sultan, C., Carel, J., & Léger, J. (2011). Testicular function and physical outcome in young adult males diagnosed with idiopathic 46 XY disorders of sex development during childhood. European Journal of Endocrinology, 165(6), 907–915. https://doi.org/10.1530/EJE-11-0588
Boehmer, A., Nijman, R., Lammers, B., de Coninck, S., Van Hemel, J., Themmen, A., Mureau, M., de Jong, F., Brinkmann, A., Niermeijer, M., & Drop, S. (2001). Etiological studies of severe or familial hypospadias. The Journal of Urology, 165(4), 1246–1254.
Dean, H., Shackleton, C., & Winter, J. (1984). Diagnosis and natural history of 17-hydroxylase deficiency in a newborn male. The Journal of Clinical Endocrinology and Metabolism, 59(3), 513–520. https://doi.org/10.1210/jcem-59-3-513
Holmer, M. L., Zilliacus, J., Draskau, M. K., Hlisníková, H., Beronius, A., & Svingen, T. (2024). Methodology for developing data-rich Key Event Relationships for Adverse Outcome Pathways exemplified by linking decreased androgen receptor activity with decreased anogenital distance. Reproductive Toxicology, 128, 108662. https://doi.org/10.1016/j.reprotox.2024.108662
Iguchi, T., Uesugi, Y., Takasugi, N., & Petrow, V. (1991). Quantitative analysis of the development of genital organs from the urogenital sinus of the fetal male mouse treated prenatally with a 5 alpha-reductase inhibitor. The Journal of Endocrinology, 128(3), 395–401. https://doi.org/10.1677/joe.0.1280395
Iyengar, J., Rohatgi, M., Menon, P., Mathews, A., Verma, I., & Bhargava, S. (1986). Clinical, cytogenetic & hormonal profile in extreme hypospadias with bilaterally descended testes. The Indian Journal of Medical Research, 83, 604–609.
Kaufman, F., Costin, G., Goebelsmann, U., Stanczyk, F., & Zachmann, M. (1983). Male pseudohermaphroditism due to 17,20-desmolase deficiency. The Journal of Clinical Endocrinology and Metabolism, 57(1), 32–36. https://doi.org/10.1210/jcem-57-1-32
Köhler, B., Lin, L., Mazen, I., Cetindag, C., Biebermann, H., Akkurt, I., Rossi, R., Hiort, O., Grüters, A., & Achermann, J. (2009). The spectrum of phenotypes associated with mutations in steroidogenic factor 1 (SF-1, NR5A1, Ad4BP) includes severe penoscrotal hypospadias in 46,XY males without adrenal insufficiency. European Journal of Endocrinology, 161(2), 237–242. https://doi.org/10.1530/EJE-09-0067
Li, X., Li, J., Zhang, Y., & Zhou, Y. (2017). Di-n-butyl phthalate induced hypospadias relates to autophagy in genital tubercle via the PI3K/Akt/mTOR pathway. Journal of Occupational Health, 59(1), 8–16. https://doi.org/10.1539/joh.16-0089-OA
Mendonca, B., Inacio, M., Costa, E., Arnhold, I., Silva, F., Nicolau, W., Bloise, W., Russel, D., & Wilson, J. (1996). Male pseudohermaphroditism due to steroid 5alpha-reductase 2 deficiency. Diagnosis, psychological evaluation, and management. Medicine, 75(2), 64–76. https://doi.org/10.1097/00005792-199603000-00003
Miller, W. L., & Auchus, R. J. (2019). The “backdoor pathway” of androgen synthesis in human male sexual development. PLoS Biology, 17(4), e3000198. https://doi.org/10.1371/journal.pbio.3000198
Misrahi, M., Meduri, G., Pissard, S., Bouvattier, C., Beau, I., Loosfelt, H., Jolivet, A., Rappaport, R., Milgrom, E., & Bougneres, P. (1997). Comparison of immunocytochemical and molecular features with the phenotype in a case of incomplete male pseudohermaphroditism associated with a mutation of the luteinizing hormone receptor. The Journal of Clinical Endocrinology and Metabolism, 82(7), 2159–2165. https://doi.org/10.1210/jcem.82.7.4039
Moriya, K., Mitsui, T., Tanaka, H., Nakamura, M., & Nonomura, K. (2010). Long-term outcome of pituitary-gonadal axis and gonadal growth in patients with hypospadias at puberty. The Journal of Urology, 184(4), 1610–1614. https://doi.org/10.1016/j.juro.2010.04.022
Murashima, A., Kishigami, S., Thomson, A., & Yamada, G. (2015). Androgens and mammalian male reproductive tract development. Biochimica et Biophysica Acta (BBA) - Gene Regulatory Mechanisms, 1849(2), 163–170. https://doi.org/10.1016/j.bbagrm.2014.05.020
Neocleous, V., Sismani, C., Shammas, C., Efstathiou, E., Alexandrou, A., Ioannides, M., Argyrou, M., Patsalis, P., Phylactou, L., & Skordis, N. (2012). Duplication of exons 3-10 of the HSD17B3 gene: A novel type of genetic defect underlying 17β-HSD-3 deficiency. GENE, 499(2), 250–255. https://doi.org/10.1016/j.gene.2012.03.031
New, M. (1970). Male pseudohermaphroditism due to 17 alpha-hydroxylase deficiency. The Journal of Clinical Investigation, 49(10), 1930–1941. https://doi.org/10.1172/JCI106412
Pang, S., Levine, L., Stoner, E., Opitz, J., Pollack, M., Dupont, B., & New, M. (1983). Nonsalt-losing congenital adrenal hyperplasia due to 3 beta-hydroxysteroid dehydrogenase deficiency with normal glomerulosa function. The Journal of Clinical Endocrinology and Metabolism, 56(4), 808–818. https://doi.org/10.1210/jcem-56-4-808
Parajes, S., Chan, A., But, W., Rose, I., Taylor, A., Dhir, V., Arlt, W., & Krone, N. (2012). Delayed diagnosis of adrenal insufficiency in a patient with severe penoscrotal hypospadias due to two novel P450 side-change cleavage enzyme (CYP11A1) mutations (p.R360W; p.R405X). European Journal of Endocrinology, 167(6), 881–885. https://doi.org/10.1530/EJE-12-0450
Richard, N., Leprince, C., Gruchy, N., Pigny, P., Andrieux, J., Mittre, H., Manouvrier, S., Lahlou, N., Weil, J., & Kottler, M. (2011). Identification by array-Comparative Genomic Hybridization (array-CGH) of a large deletion of luteinizing hormone receptor gene combined with a missense mutation in a patient diagnosed with a 46,XY disorder of sex development and application to prenatal diagnosis. Endocrine Journal, 58(9), 769–776. https://doi.org/10.1507/endocrj.k11e-119
Schlomer, B. J., Feretti, M., Rodriguez, E. J., Blaschko, S., Cunha, G., & Baskin, L. (2013). Sexual differentiation in the male and female mouse from days 0 to 21: A detailed and novel morphometric description. The Journal of Urology, 190(4 Suppl), 1610–1617. https://doi.org/10.1016/j.juro.2013.02.3198
Schumacher, V., Gueler, B., Looijeng, L., Becker, J., Amann, K., Engers, R., Dotsch, J., Stoop, H., Schulz, W., & Royer-Pokora, B. (2008). Characteristics of testicular dysgenesis syndrome and decreased expression of SRY and SOX9 in Frasier syndrome. Molecular Reproduction and Development, 75(9), 1484–1494. https://doi.org/10.1002/mrd.20889
Sharpe, R. (2020). Androgens and the masculinization programming window: Human-rodent differences. Biochemical Society Transactions, 48(4), 1725–1735. https://doi.org/10.1042/BST20200200
Sinclair, A., Cao, M., Pask, A., Baskin, L., & Cunha, G. (2017). Flutamide-induced hypospadias in rats: A critical assessment. Differentiation; Research in Biological Diversity, 94, 37–57. https://doi.org/10.1016/j.diff.2016.12.001
Teoli, J., Mallet, D., Renault, L., Gay, C., Labrune, E., Bretone, P., Giscard D’Estaing, S., Cuzin, B., Dijoud, F., Roucher-Boulez, F., & Plotton, I. (2023). Case Report: Longitudinal follow-up and testicular sperm extraction in a patient with a pathogenic NR5A1 (SF-1) frameshift variant: P.(Phe70Serfs*5). Frontiers in Endocrinology, 14, 1171822. https://doi.org/10.3389/fendo.2023.1171822
Trost, L. W., & Mulhall, J. P. (2016). Challenges in Testosterone Measurement, Data Interpretation, and Methodological Appraisal of Interventional Trials. The Journal of Sexual Medicine, 13(7), 1029–1046. https://doi.org/10.1016/j.jsxm.2016.04.068
Vesper, H. W., Wang, Y., Vidal, M., Botelho, J. C., & Caudill, S. P. (2015). Serum Total Testosterone Concentrations in the US Household Population from the NHANES 2011-2012 Study Population. Clinical Chemisty, 61(12), 1495–1504. https://doi.org/10.1373/clinchem.2015.245969
Villarreal, D., Villarreal, H., Paez, A., Peppas, D., Lynch, J., Roeder, E., & Powers, G. (2013). A Patient With a Unique Frameshift Mutation in GPC3, Causing Simpson-Golabi-Behmel Syndrome, Presenting With Craniosynostosis, Penoscrotal Hypospadias, and a Large Prostatic Utricle. AMERICAN JOURNAL OF MEDICAL GENETICS PART A, 161(12), 3121–3125. https://doi.org/10.1002/ajmg.a.36086
Vo, T., Jung, E., Dang, V., Jung, K., Baek, J., Choi, K., & Jeung, E. (2009). Differential effects of flutamide and di-(2-ethylhexyl) phthalate on male reproductive organs in a rat model. The Journal of Reproduction and Development, 55(4), 400–411. https://doi.org/10.1262/jrd.20220
Welsh, M., Saunders, P., Fisken, M., Scott, H., Hutchison, G., Smith, L., & Sharpe, R. (2008). Identification in rats of a programming window for reproductive tract masculinization, disruption of which leads to hypospadias and cryptorchidism. The Journal of Clinical Investigation, 118(4), 1479–1490. https://doi.org/10.1172/JCI34241
Welsh, M., Suzuki, H., & Yamada, G. (2014). The masculinization programming window. Endocrine Development, 27, 17–27. https://doi.org/10.1159/000363609
Yeste, D., Aguilar-Riera, C., Canestrino, G., Fernández-Alvarez, P., Clemente, M., & Camats-Tarruella, N. (2022). A New MAMLD1 Variant in an Infant With Microphallus and Hypospadias With Hormonal Pattern Suggesting Partial Hypogonadotropic Hypogonadism-Case Report. Frontiers in Endocrinology, 13, 884107. https://doi.org/10.3389/fendo.2022.884107
Yu, X., Nassar, N., Mastroiacovo, P., Canfield, M., Groisman, B., Bermejo-Sánchez, E., Ritvanen, A., Kiuru-Kuhlefelt, S., Benavides, A., Sipek, A., Pierini, A., Bianchi, F., Källén, K., Gatt, M., Morgan, M., Tucker, D., Canessa, M. A., Gajardo, R., Mutchinick, O. M., … Agopian, A. J. (2019). Hypospadias Prevalence and Trends in International Birth Defect Surveillance Systems, 1980-2010. European Urology, 76(4), 482–490. https://doi.org/10.1016/j.eururo.2019.06.027